RHEA:26426: CTP synthase (glutamine hydrolyzing) (part 2 of 3)

- Enterobacter sp. (strain 638): pyrG, CTP synthase (A4WDW8; by sequence model)
- Enterococcus faecalis (strain ATCC 700802 / V583): pyrG, CTP synthase (Q836G5; by sequence model)
- Eremothecium gossypii (strain ATCC 10895 / CBS 109.51 / FGSC 9923 / NRRL Y-1056) (Yeast) (Ashbya gossypii): URA7, CTP synthase (Q751L7)
- Erwinia tasmaniensis (strain DSM 17950 / CFBP 7177 / CIP 109463 / NCPPB 4357 / Et1/99): pyrG, CTP synthase (B2VFY9; by sequence model)
- Erythrobacter litoralis (strain HTCC2594): pyrG, CTP synthase (Q2NAA7; by sequence model)
- Escherichia coli (strain 55989 / EAEC): pyrG, CTP synthase (B7LEK0; by sequence model)
- Escherichia coli (strain ATCC 8739 / DSM 1576 / NBRC 3972 / NCIMB 8545 / WDCM 00012 / Crooks): pyrG, CTP synthase (B1IU61; by sequence model)
- Escherichia coli (strain K12 / DH10B): pyrG, CTP synthase (B1XDJ0; by sequence model)
- Escherichia coli (strain K12 / MC4100 / BW2952): pyrG, CTP synthase (C4ZZT3; by sequence model)
- Escherichia coli (strain SE11): pyrG, CTP synthase (B6I6H6; by sequence model)
- Escherichia coli (strain SMS-3-5 / SECEC): pyrG, CTP synthase (B1LQB3; by sequence model)
- Escherichia coli (strain UTI89 / UPEC): pyrG, CTP synthase (Q1R7R3; by sequence model)
- Escherichia coli O127:H6 (strain E2348/69 / EPEC): pyrG, CTP synthase (B7UHJ6; by sequence model)
- Escherichia coli O139:H28 (strain E24377A / ETEC): pyrG, CTP synthase (A7ZQM3; by sequence model)
- Escherichia coli O157:H7: pyrG, CTP synthase (P0A7E7; by sequence model)
- Escherichia coli O157:H7 (strain EC4115 / EHEC): pyrG, CTP synthase (B5Z3E4; by sequence model)
- Escherichia coli O17:K52:H18 (strain UMN026 / ExPEC): pyrG, CTP synthase (B7N716; by sequence model)
- Escherichia coli O1:K1 / APEC: pyrG, CTP synthase (A1AEW8; by sequence model)
- Escherichia coli O45:K1 (strain S88 / ExPEC): pyrG, CTP synthase (B7MLA1; by sequence model)
- Escherichia coli O6:H1 (strain CFT073 / ATCC 700928 / UPEC): pyrG, CTP synthase (P0A7E6; by sequence model)
- Escherichia coli O6:K15:H31 (strain 536 / UPEC): pyrG, CTP synthase (Q0TE79; by sequence model)
- Escherichia coli O7:K1 (strain IAI39 / ExPEC): pyrG, CTP synthase (B7NV70; by sequence model)
- Escherichia coli O8 (strain IAI1): pyrG, CTP synthase (B7LXJ6; by sequence model)
- Escherichia coli O81 (strain ED1a): pyrG, CTP synthase (B7MZ76; by sequence model)
- Escherichia coli O9:H4 (strain HS): pyrG, CTP synthase (A8A3R5; by sequence model)
- Escherichia fergusonii (strain ATCC 35469 / DSM 13698 / CCUG 18766 / IAM 14443 / JCM 21226 / LMG 7866 / NBRC 102419 / NCTC 12128 / CDC 0568-73): pyrG, CTP synthase (B7LWP4; by sequence model)
- Fibrobacter succinogenes (strain ATCC 19169 / S85): pyrG, CTP synthase (Q939R0; by sequence model)
- Flavobacterium johnsoniae (strain ATCC 17061 / DSM 2064 / JCM 8514 / BCRC 14874 / CCUG 350202 / NBRC 14942 / NCIMB 11054 / UW101) (Cytophaga johnsonae): pyrG, CTP synthase (A5FHA4; by sequence model)
- Flavobacterium psychrophilum (strain ATCC 49511 / DSM 21280 / CIP 103535 / JIP02/86): pyrG, CTP synthase (A6H0U1; by sequence model)
- Francisella philomiragia subsp. philomiragia (strain ATCC 25017 / CCUG 19701 / FSC 153 / O#319-036): pyrG, CTP synthase (B0U0L7; by sequence model)
- Francisella tularensis subsp. holarctica (strain FTNF002-00 / FTA): pyrG, CTP synthase (A7ND08; by sequence model)
- Francisella tularensis subsp. holarctica (strain LVS): pyrG, CTP synthase (Q2A2S0; by sequence model)
- Francisella tularensis subsp. holarctica (strain OSU18): pyrG, CTP synthase (Q0BLA3; by sequence model)
- Francisella tularensis subsp. mediasiatica (strain FSC147): pyrG, CTP synthase (B2SFK1; by sequence model)
- Francisella tularensis subsp. novicida (strain ATCC 15482 / CCUG 33449 / U112): pyrG, CTP synthase (A0Q4L3; by sequence model)
- Francisella tularensis subsp. tularensis (strain FSC 198): pyrG, CTP synthase (Q14J73; by sequence model)
- Francisella tularensis subsp. tularensis (strain SCHU S4 / Schu 4): pyrG, CTP synthase (Q5NHS1; by sequence model)
- Francisella tularensis subsp. tularensis (strain WY96-3418): pyrG, CTP synthase (A4IZP3; by sequence model)
- Frankia casuarinae (strain DSM 45818 / CECT 9043 / HFP020203 / CcI3): pyrG, CTP synthase (Q2J878; by sequence model)
- Gallus gallus (Chicken): CTPS2, CTP synthase 2 (Q5F3Z1; physiological direction left-to-right; by similarity)
- Geobacillus kaustophilus (strain HTA426): pyrG, CTP synthase (Q5KUG2; by sequence model)
- Geobacter metallireducens (strain ATCC 53774 / DSM 7210 / GS-15): pyrG, CTP synthase (Q39W62; by sequence model)
- Geobacter sulfurreducens (strain ATCC 51573 / DSM 12127 / PCA): pyrG, CTP synthase (Q74BY3; by sequence model)
- Geotalea daltonii (strain DSM 22248 / JCM 15807 / FRC-32) (Geobacter daltonii): pyrG, CTP synthase (B9M9Q5; by sequence model)
- Geotalea uraniireducens (strain Rf4) (Geobacter uraniireducens): pyrG, CTP synthase (A5G5T3; by sequence model)
- Gibberella zeae (strain ATCC MYA-4620 / CBS 123657 / FGSC 9075 / NRRL 31084 / PH-1) (Wheat head blight fungus) (Fusarium graminearum): URA7, CTP synthase (O74638)
- Glaesserella parasuis serovar 5 (strain SH0165) (Haemophilus parasuis): pyrG, CTP synthase (B8F5Q9; by sequence model)
- Gloeobacter violaceus (strain ATCC 29082 / PCC 7421): pyrG, CTP synthase (Q7NKF4; by sequence model)
- Gloeothece citriformis (strain PCC 7424) (Cyanothece sp. (strain PCC 7424)): pyrG, CTP synthase (B7KF08; by sequence model)
- Gluconacetobacter diazotrophicus (strain ATCC 49037 / DSM 5601 / CCUG 37298 / CIP 103539 / LMG 7603 / PAl5): pyrG, CTP synthase (A9HJ81; by sequence model)
- Gluconobacter oxydans (strain 621H) (Gluconobacter suboxydans): pyrG, CTP synthase (Q5FNN2; by sequence model)
- Granulibacter bethesdensis (strain ATCC BAA-1260 / CGDNIH1): pyrG, CTP synthase (Q0BTX6; by sequence model)
- Haemophilus ducreyi (strain 35000HP / ATCC 700724): pyrG, CTP synthase (Q7VNV5; by sequence model)
- Haemophilus influenzae (strain 86-028NP): pyrG, CTP synthase (Q4QLL2; by sequence model)
- Haemophilus influenzae (strain ATCC 51907 / DSM 11121 / KW20 / Rd): pyrG, CTP synthase (P44341; by sequence model)
- Haemophilus influenzae (strain PittEE): pyrG, CTP synthase (A5UD28; by sequence model)
- Haemophilus influenzae (strain PittGG): pyrG, CTP synthase (A5UIK2; by sequence model)
- Hahella chejuensis (strain KCTC 2396): pyrG, CTP synthase (Q2SKX2; by sequence model)
- Halalkalibacterium halodurans (strain ATCC BAA-125 / DSM 18197 / FERM 7344 / JCM 9153 / C-125) (Bacillus halodurans): pyrG, CTP synthase (Q9K6D7; by sequence model)
- Haloarcula hispanica (strain ATCC 33960 / DSM 4426 / JCM 8911 / NBRC 102182 / NCIMB 2187 / VKM B-1755): pyrG, CTP synthase (G0HV10; by sequence model)
- Haloarcula marismortui (strain ATCC 43049 / DSM 3752 / JCM 8966 / VKM B-1809) (Halobacterium marismortui): pyrG, CTP synthase (Q5UX57; by sequence model)
- Halobacterium salinarum (strain ATCC 29341 / DSM 671 / R1): pyrG, CTP synthase (B0R6G2; by sequence model)
- Halobacterium salinarum (strain ATCC 700922 / JCM 11081 / NRC-1) (Halobacterium halobium): pyrG, CTP synthase (Q9HP32; by sequence model)
- Haloquadratum walsbyi (strain DSM 16790 / HBSQ001): pyrG, CTP synthase (Q18FG3; by sequence model)
- Halorhodospira halophila (strain DSM 244 / SL1) (Ectothiorhodospira halophila (strain DSM 244 / SL1)): pyrG, CTP synthase (A1WWZ4; by sequence model)
- Hamiltonella defensa subsp. Acyrthosiphon pisum (strain 5AT): pyrG, CTP synthase (C4K4K0; by sequence model)
- Helicobacter hepaticus (strain ATCC 51449 / 3B1): pyrG, CTP synthase (Q7VGH1; by sequence model)
- Helicobacter pylori (strain ATCC 700392 / 26695) (Campylobacter pylori): pyrG, CTP synthase (O25116; by sequence model)
- Helicobacter pylori (strain HPAG1): pyrG, CTP synthase (Q1CUG1; by sequence model)
- Helicobacter pylori (strain J99 / ATCC 700824) (Campylobacter pylori J99): pyrG, CTP synthase (Q9ZM99; by sequence model)
- Herminiimonas arsenicoxydans: pyrG, CTP synthase (A4G738; by sequence model)
- Herpetosiphon aurantiacus (strain ATCC 23779 / DSM 785 / 114-95): pyrG, CTP synthase (A9B6S7; by sequence model)
- Histophilus somni (strain 129Pt) (Haemophilus somnus): pyrG, CTP synthase (Q0I200; by sequence model)
- Hydrogenobaculum sp. (strain Y04AAS1): pyrG, CTP synthase (B4U6A9; by sequence model)
- Hydrogenovibrio crunogenus (strain DSM 25203 / XCL-2) (Thiomicrospira crunogena): pyrG, CTP synthase (Q31G66; by sequence model)
- Hyphomonas neptunium (strain ATCC 15444): pyrG, CTP synthase (Q0C195; by sequence model)
- Idiomarina loihiensis (strain ATCC BAA-735 / DSM 15497 / L2-TR): pyrG, CTP synthase (Q5R142; by sequence model)
- Jannaschia sp. (strain CCS1): pyrG, CTP synthase (Q28MG4; by sequence model)
- Janthinobacterium sp. (strain Marseille) (Minibacterium massiliensis): pyrG, CTP synthase (A6SXG2; by sequence model)
- Klebsiella pneumoniae subsp. pneumoniae (strain ATCC 700721 / MGH 78578): pyrG, CTP synthase (A6TD54; by sequence model)
- Klebsiella variicola (strain 342) (Klebsiella pneumoniae): pyrG, CTP synthase (B5XV18; by sequence model)
- Koribacter versatilis (strain Ellin345): pyrG, CTP synthase (Q1IKC9; by sequence model)
- Lactiplantibacillus plantarum (strain ATCC BAA-793 / NCIMB 8826 / WCFS1) (Lactobacillus plantarum): pyrG, CTP synthase (Q88Z76; by sequence model)
- Lactobacillus acidophilus (strain ATCC 700396 / NCK56 / N2 / NCFM): pyrG, CTP synthase (Q5FME6; by sequence model)
- Lactobacillus delbrueckii subsp. bulgaricus (strain ATCC 11842 / DSM 20081 / BCRC 10696 / JCM 1002 / NBRC 13953 / NCIMB 11778 / NCTC 12712 / WDCM 00102 / Lb 14): pyrG, CTP synthase (Q1GBQ2; by sequence model)
- Lactobacillus delbrueckii subsp. bulgaricus (strain ATCC BAA-365 / Lb-18): pyrG, CTP synthase (Q04C51; by sequence model)
- Lactobacillus helveticus (strain DPC 4571): pyrG, CTP synthase (A8YXF8; by sequence model)
- Lactobacillus johnsonii (strain CNCM I-12250 / La1 / NCC 533): pyrG, CTP synthase (Q74LG2; by sequence model)
- Lactococcus lactis subsp. lactis (strain IL1403) (Streptococcus lactis): pyrG, CTP synthase (Q9CI75; by sequence model)
- Laribacter hongkongensis (strain HLHK9): pyrG, CTP synthase (C1DCC1; by sequence model)
- Latilactobacillus sakei subsp. sakei (strain 23K) (Lactobacillus sakei subsp. sakei): pyrG, CTP synthase (Q38V48; by sequence model)
- Lawsonia intracellularis (strain PHE/MN1-00): pyrG, CTP synthase (Q1MR71; by sequence model)
- Legionella pneumophila (strain Corby): pyrG, CTP synthase (A5IB79; by sequence model)
- Legionella pneumophila (strain Lens): pyrG, CTP synthase (Q5WXA8; by sequence model)
- Legionella pneumophila (strain Paris): pyrG, CTP synthase (Q5X5Y6; by sequence model)
- Legionella pneumophila subsp. pneumophila (strain Philadelphia 1 / ATCC 33152 / DSM 7513): pyrG, CTP synthase (Q5ZWA4; by sequence model)
- Leifsonia xyli subsp. xyli (strain CTCB07): pyrG, CTP synthase (Q6AGG5; by sequence model)
- Leptospira interrogans serogroup Icterohaemorrhagiae serovar Lai (strain 56601): pyrG, CTP synthase (Q8F3J3; by sequence model)
- Leptospira interrogans serogroup Icterohaemorrhagiae serovar copenhageni (strain Fiocruz L1-130): pyrG, CTP synthase (Q72S46; by sequence model)
- Leptothrix cholodnii (strain ATCC 51168 / LMG 8142 / SP-6) (Leptothrix discophora (strain SP-6)): pyrG, CTP synthase (B1Y4K6; by sequence model)
- Levilactobacillus brevis (strain ATCC 367 / BCRC 12310 / CIP 105137 / JCM 1170 / LMG 11437 / NCIMB 947 / NCTC 947) (Lactobacillus brevis): pyrG, CTP synthase (Q03T27; by sequence model)
- Ligilactobacillus salivarius (strain UCC118) (Lactobacillus salivarius): pyrG, CTP synthase (Q1WV30; by sequence model)
- Listeria innocua serovar 6a (strain ATCC BAA-680 / CLIP 11262): pyrG, CTP synthase (Q927T4; by sequence model)
- Listeria monocytogenes serotype 4b (strain F2365): pyrG, CTP synthase (Q71WM0; by sequence model)
- Listeria monocytogenes serovar 1/2a (strain ATCC BAA-679 / EGD-e): pyrG, CTP synthase (Q8Y495; by sequence model)
- Mannheimia succiniciproducens (strain KCTC 0769BP / MBEL55E): pyrG, CTP synthase (Q65VZ8; by sequence model)
- Maricaulis maris (strain MCS10) (Caulobacter maris): pyrG, CTP synthase (Q0APT7; by sequence model)
- Maridesulfovibrio salexigens (strain ATCC 14822 / DSM 2638 / NCIMB 8403 / VKM B-1763) (Desulfovibrio salexigens): pyrG, CTP synthase (C6BWN7; by sequence model)
- Marinobacter nauticus (strain ATCC 700491 / DSM 11845 / VT8) (Marinobacter aquaeolei): pyrG, CTP synthase (A1TZ46; by sequence model)
- Mesoplasma florum (strain ATCC 33453 / NBRC 100688 / NCTC 11704 / L1) (Acholeplasma florum): pyrG, CTP synthase (Q6F0G9; by sequence model)
- Mesorhizobium japonicum (strain LMG 29417 / CECT 9101 / MAFF 303099) (Mesorhizobium loti (strain MAFF 303099)): pyrG, CTP synthase (Q98MF0; by sequence model)
- Methanocaldococcus jannaschii (strain ATCC 43067 / DSM 2661 / JAL-1 / JCM 10045 / NBRC 100440) (Methanococcus jannaschii): pyrG, CTP synthase (Q58574; by sequence model)
- Methanococcoides burtonii (strain DSM 6242 / NBRC 107633 / OCM 468 / ACE-M): pyrG, CTP synthase (Q12WH5; by sequence model)
- Methanococcus aeolicus (strain ATCC BAA-1280 / DSM 17508 / OCM 812 / Nankai-3): pyrG, CTP synthase (A6UTE4; by sequence model)
- Methanococcus maripaludis (strain DSM 14266 / JCM 13030 / NBRC 101832 / S2 / LL): pyrG, CTP synthase (Q6LYU4; by sequence model)
- Methanocorpusculum labreanum (strain ATCC 43576 / DSM 4855 / Z): pyrG, CTP synthase (A2SSJ7; by sequence model)
- Methanoculleus marisnigri (strain ATCC 35101 / DSM 1498 / JR1): pyrG, CTP synthase (A3CWS5; by sequence model)
- Methanopyrus kandleri (strain AV19 / DSM 6324 / JCM 9639 / NBRC 100938): pyrG, CTP synthase (Q8TYT7; by sequence model)
- Methanoregula boonei (strain DSM 21154 / JCM 14090 / 6A8): pyrG, CTP synthase (A7IA93; by sequence model)
- Methanosarcina acetivorans (strain ATCC 35395 / DSM 2834 / JCM 12185 / C2A): pyrG, CTP synthase (Q8TKW5; by sequence model)
- Methanosarcina barkeri (strain Fusaro / DSM 804): pyrG, CTP synthase (Q465Q4; by sequence model)
- Methanosarcina mazei (strain ATCC BAA-159 / DSM 3647 / Goe1 / Go1 / JCM 11833 / OCM 88) (Methanosarcina frisia): pyrG, CTP synthase (Q8Q0L8; by sequence model)
- Methanosphaera stadtmanae (strain ATCC 43021 / DSM 3091 / JCM 11832 / MCB-3): pyrG, CTP synthase (Q2NH50; by sequence model)
- Methanosphaerula palustris (strain ATCC BAA-1556 / DSM 19958 / E1-9c): pyrG, CTP synthase (B8GIB3; by sequence model)
- Methanospirillum hungatei JF-1 (strain ATCC 27890 / DSM 864 / NBRC 100397 / JF-1): pyrG, CTP synthase (Q2FSE6; by sequence model)
- Methanothermobacter thermautotrophicus (strain ATCC 29096 / DSM 1053 / JCM 10044 / NBRC 100330 / Delta H) (Methanobacterium thermoautotrophicum): pyrG, CTP synthase (O26519; by sequence model)
- Methanothrix thermoacetophila (strain DSM 6194 / JCM 14653 / NBRC 101360 / PT) (Methanosaeta thermophila): pyrG, CTP synthase (A0B7H6; by sequence model)
- Methylobacillus flagellatus (strain ATCC 51484 / DSM 6875 / VKM B-1610 / KT): pyrG, CTP synthase (Q1H009; by sequence model)
- Methylobacterium nodulans (strain LMG 21967 / CNCM I-2342 / ORS 2060): pyrG, CTP synthase (B8IP92; by sequence model)
- Methylobacterium radiotolerans (strain ATCC 27329 / DSM 1819 / JCM 2831 / NBRC 15690 / NCIMB 10815 / 0-1): pyrG, CTP synthase (B1M5Q9; by sequence model)
- Methylobacterium sp. (strain 4-46): pyrG, CTP synthase (B0U802; by sequence model)
- Methylocella silvestris (strain DSM 15510 / CIP 108128 / LMG 27833 / NCIMB 13906 / BL2): pyrG, CTP synthase (B8EJS8; by sequence model)
- Methylococcus capsulatus (strain ATCC 33009 / NCIMB 11132 / Bath): pyrG, CTP synthase (Q604M6; by sequence model)
- Methylorubrum extorquens (strain CM4 / NCIMB 13688) (Methylobacterium extorquens): pyrG, CTP synthase (B7KUU9; by sequence model)
- Methylorubrum populi (strain ATCC BAA-705 / NCIMB 13946 / BJ001) (Methylobacterium populi): pyrG, CTP synthase (B1Z9R0; by sequence model)
- Microcystis aeruginosa (strain NIES-843 / IAM M-2473): pyrG, CTP synthase (B0JU82; by sequence model)
- Moorella thermoacetica (strain ATCC 39073 / JCM 9320): pyrG, CTP synthase (Q2RFU8; by sequence model)
- Mus musculus (Mouse): Ctps2, CTP synthase 2 (P70303; physiological direction left-to-right; by similarity); Ctps1, CTP synthase 1 (P70698; physiological direction left-to-right; by similarity)
- Mycobacterium avium (strain 104): pyrG, CTP synthase (A0QH68; by sequence model)
- Mycobacterium bovis (strain ATCC BAA-935 / AF2122/97): pyrG, CTP synthase (P0A5U3; by sequence model)
- Mycobacterium bovis (strain BCG / Pasteur 1173P2): pyrG, CTP synthase (A1KJB5; by sequence model)
- Mycobacterium bovis (strain BCG / Tokyo 172 / ATCC 35737 / TMC 1019): pyrG, CTP synthase (C1ANX1; by sequence model)
- Mycobacterium leprae (strain Br4923): pyrG, CTP synthase (B8ZRH6; by sequence model)
- Mycobacterium leprae (strain TN): pyrG, CTP synthase (P53529; by sequence model)
- Mycobacterium marinum (strain ATCC BAA-535 / M): pyrG, CTP synthase (B2HR69; by sequence model)
- Mycobacterium sp. (strain JLS): pyrG, CTP synthase (A3Q0R1; by sequence model)
- Mycobacterium sp. (strain KMS): pyrG, CTP synthase (A1UH74; by sequence model)
- Mycobacterium sp. (strain MCS): pyrG, CTP synthase (Q1B7T3; by sequence model)
- Mycobacterium tuberculosis (strain ATCC 25177 / H37Ra): pyrG, CTP synthase (A5U357; by sequence model)
- Mycobacterium tuberculosis (strain CDC 1551 / Oshkosh): pyrG, CTP synthase (P9WHK6; by sequence model)
- Mycobacterium ulcerans (strain Agy99): pyrG, CTP synthase (A0PPA8; by sequence model)
- Mycolicibacterium gilvum (strain PYR-GCK) (Mycobacterium gilvum (strain PYR-GCK)): pyrG, CTP synthase (A4T9Y6; by sequence model)
- Mycolicibacterium paratuberculosis (strain ATCC BAA-968 / K-10) (Mycobacterium paratuberculosis): pyrG, CTP synthase (Q740E5; by sequence model)
- Mycolicibacterium smegmatis (strain ATCC 700084 / mc(2)155) (Mycobacterium smegmatis): pyrG, CTP synthase (A0QYQ7; by sequence model)
- Mycolicibacterium vanbaalenii (strain DSM 7251 / JCM 13017 / BCRC 16820 / KCTC 9966 / NRRL B-24157 / PYR-1) (Mycobacterium vanbaalenii): pyrG, CTP synthase (A1TA81; by sequence model)
- Mycoplasma capricolum subsp. capricolum (strain California kid / ATCC 27343 / NCTC 10154): pyrG, CTP synthase (Q48965; by sequence model)
- Mycoplasma capricolum subsp. capripneumoniae: pyrG, CTP synthase (Q93DW6; by similarity)
- Mycoplasma mycoides subsp. mycoides SC (strain CCUG 32753 / NCTC 10114 / PG1): pyrG, CTP synthase (Q6MUA3; by sequence model)
- Mycoplasmopsis pulmonis (strain UAB CTIP) (Mycoplasma pulmonis): pyrG, CTP synthase (Q98PQ3; by sequence model)
- Myxococcus xanthus (strain DK1622): pyrG, CTP synthase (Q1DDB7; by sequence model)
- Natranaerobius thermophilus (strain ATCC BAA-1301 / DSM 18059 / JW/NM-WN-LF): pyrG, CTP synthase (B2A3K5; by sequence model)
- Natronomonas pharaonis (strain ATCC 35678 / DSM 2160 / CIP 103997 / JCM 8858 / NBRC 14720 / NCIMB 2260 / Gabara) (Halobacterium pharaonis): pyrG, CTP synthase (Q3IS15; by sequence model)
- Nautilia profundicola (strain ATCC BAA-1463 / DSM 18972 / AmH): pyrG, CTP synthase (B9L7R9; by sequence model)
- Neisseria gonorrhoeae (strain ATCC 700825 / FA 1090): pyrG, CTP synthase (Q5F7G6; by sequence model)
- Neisseria gonorrhoeae (strain NCCP11945): pyrG, CTP synthase (B4RJ40; by sequence model)
- Neisseria meningitidis serogroup A / serotype 4A (strain DSM 15465 / Z2491): pyrG, CTP synthase (Q9JTK1; by sequence model)
- Neisseria meningitidis serogroup B (strain ATCC BAA-335 / MC58): pyrG, CTP synthase (Q9JYJ8; by sequence model)
- Neisseria meningitidis serogroup C (strain 053442): pyrG, CTP synthase (A9M0Y3; by sequence model)
- Neisseria meningitidis serogroup C / serotype 2a (strain ATCC 700532 / DSM 15464 / FAM18): pyrG, CTP synthase (A1KUX8; by sequence model)
- Neurospora crassa (strain ATCC 24698 / 74-OR23-1A / CBS 708.71 / DSM 1257 / FGSC 987): pyr-7, CTP synthase (Q7RZV2)
- Nitratidesulfovibrio vulgaris (strain ATCC 29579 / DSM 644 / CCUG 34227 / NCIMB 8303 / VKM B-1760 / Hildenborough) (Desulfovibrio vulgaris): pyrG, CTP synthase (Q72BL2; by sequence model)
- Nitratidesulfovibrio vulgaris (strain DP4) (Desulfovibrio vulgaris): pyrG, CTP synthase (A1VDL2; by sequence model)
- Nitratidesulfovibrio vulgaris (strain DSM 19637 / Miyazaki F) (Desulfovibrio vulgaris): pyrG, CTP synthase (B8DJR8; by sequence model)
- Nitrobacter hamburgensis (strain DSM 10229 / NCIMB 13809 / X14): pyrG, CTP synthase (Q1QMJ4; by sequence model)
- Nitrobacter winogradskyi (strain ATCC 25391 / DSM 10237 / CIP 104748 / NCIMB 11846 / Nb-255): pyrG, CTP synthase (Q3SRJ8; by sequence model)
- Nitrosococcus oceani (strain ATCC 19707 / BCRC 17464 / JCM 30415 / NCIMB 11848 / C-107): pyrG, CTP synthase (Q3JCT3; by sequence model)
- Nitrosomonas europaea (strain ATCC 19718 / CIP 103999 / KCTC 2705 / NBRC 14298): pyrG, CTP synthase (O85347; by sequence model)
- Nitrosomonas eutropha (strain DSM 101675 / C91 / Nm57): pyrG, CTP synthase (Q0AD92; by sequence model)
- Nitrosospira multiformis (strain ATCC 25196 / NCIMB 11849 / C 71): pyrG, CTP synthase (Q2Y9P1; by sequence model)
- Nocardia farcinica (strain IFM 10152): pyrG, CTP synthase (Q5YY90; by sequence model)
- Nocardioides sp. (strain ATCC BAA-499 / JS614): pyrG, CTP synthase (A1SJK4; by sequence model)
- Nostoc punctiforme (strain ATCC 29133 / PCC 73102): pyrG, CTP synthase (B2IUT0; by sequence model)
- Nostoc sp. (strain PCC 7120 / SAG 25.82 / UTEX 2576): pyrG, CTP synthase (Q8YMD4; by sequence model)
- Novosphingobium aromaticivorans (strain ATCC 700278 / DSM 12444 / CCUG 56034 / CIP 105152 / NBRC 16084 / F199): pyrG, CTP synthase (Q2G6R7; by sequence model)
- Oceanobacillus iheyensis (strain DSM 14371 / CIP 107618 / JCM 11309 / KCTC 3954 / HTE831): pyrG, CTP synthase (Q8EM53; by sequence model)
- Oleidesulfovibrio alaskensis (strain ATCC BAA-1058 / DSM 17464 / G20) (Desulfovibrio alaskensis): pyrG, CTP synthase (Q310T4; by sequence model)
- Onion yellows phytoplasma (strain OY-M): pyrG, CTP synthase (Q6YPW4; by sequence model)
- Paraburkholderia phymatum (strain DSM 17167 / CIP 108236 / LMG 21445 / STM815) (Burkholderia phymatum): pyrG, CTP synthase (B2JIX2; by sequence model)
- Paraburkholderia phytofirmans (strain DSM 17436 / LMG 22146 / PsJN) (Burkholderia phytofirmans): pyrG, CTP synthase (B2SXV1; by sequence model)
- Paraburkholderia xenovorans (strain LB400): pyrG, CTP synthase (Q13X05; by sequence model)
- Paracidovorax citrulli (strain AAC00-1) (Acidovorax citrulli): pyrG, CTP synthase (A1TLT0; by sequence model)
- Paracoccus denitrificans (strain Pd 1222): pyrG, CTP synthase (A1B8D4; by sequence model)
- Paramagnetospirillum magneticum (strain ATCC 700264 / AMB-1) (Magnetospirillum magneticum): pyrG, CTP synthase (Q2W6A0; by sequence model)
- Parasynechococcus marenigrum (strain WH8102): pyrG, CTP synthase (Q7U3K4; by sequence model)
- Parvibaculum lavamentivorans (strain DS-1 / DSM 13023 / NCIMB 13966): pyrG, CTP synthase (A7HXX9; by sequence model)
- Pasteurella multocida (strain Pm70): pyrG, CTP synthase (Q9CJW9; by sequence model)
- Pectobacterium atrosepticum (strain SCRI 1043 / ATCC BAA-672) (Erwinia carotovora subsp. atroseptica): pyrG, CTP synthase (Q6D181; by sequence model)
- Pectobacterium carotovorum subsp. carotovorum (strain PC1): pyrG, CTP synthase (C6DDJ6; by sequence model)
- Pelagibacter ubique (strain HTCC1062): pyrG, CTP synthase (Q4FM39; by sequence model)
- Pelobacter propionicus (strain DSM 2379 / NBRC 103807 / OttBd1): pyrG, CTP synthase (A1APF9; by sequence model)
- Pelodictyon phaeoclathratiforme (strain DSM 5477 / BU-1): pyrG, CTP synthase (B4SAT4; by sequence model)
- Pelotomaculum thermopropionicum (strain DSM 13744 / JCM 10971 / SI): pyrG, CTP synthase (A5CYA0; by sequence model)
- Phenylobacterium zucineum (strain HLK1): pyrG, CTP synthase (B4RBW5; by sequence model)
- Photobacterium profundum (strain SS9): pyrG, CTP synthase (Q6LMT0; by sequence model)
- Photorhabdus laumondii subsp. laumondii (strain DSM 15139 / CIP 105565 / TT01) (Photorhabdus luminescens subsp. laumondii): pyrG, CTP synthase (Q7N836; by sequence model)
- Phytoplasma australiense: pyrG, CTP synthase (B1VAI9; by sequence model)
- Picosynechococcus sp. (strain ATCC 27264 / PCC 7002 / PR-6) (Agmenellum quadruplicatum): pyrG, CTP synthase (B1XMC5; by sequence model)
- Picrophilus torridus (strain ATCC 700027 / DSM 9790 / JCM 10055 / NBRC 100828 / KAW 2/3): pyrG, CTP synthase (Q6L1K7; by sequence model)
- Polaromonas naphthalenivorans (strain CJ2): pyrG, CTP synthase (A1VLH3; by sequence model)
- Polaromonas sp. (strain JS666 / ATCC BAA-500): pyrG, CTP synthase (Q128E7; by sequence model)
- Polynucleobacter asymbioticus (strain DSM 18221 / CIP 109841 / QLW-P1DMWA-1) (Polynucleobacter necessarius subsp. asymbioticus): pyrG, CTP synthase (A4SXE7; by sequence model)
- Polynucleobacter necessarius subsp. necessarius (strain STIR1): pyrG, CTP synthase (B1XUS0; by sequence model)
- Porphyromonas gingivalis (strain ATCC 33277 / DSM 20709 / CIP 103683 / JCM 12257 / NCTC 11834 / 2561): pyrG, CTP synthase (B2RKS1; by sequence model)
- Porphyromonas gingivalis (strain ATCC BAA-308 / W83): pyrG, CTP synthase (Q7MWR7; by sequence model)
- Prochlorococcus marinus (strain AS9601): pyrG, CTP synthase (A2BTS1; by sequence model)
- Prochlorococcus marinus (strain MIT 9211): pyrG, CTP synthase (A9BDD9; by sequence model)
- Prochlorococcus marinus (strain MIT 9215): pyrG, CTP synthase (A8G7J4; by sequence model)
- Prochlorococcus marinus (strain MIT 9301): pyrG, CTP synthase (A3PFH8; by sequence model)
- Prochlorococcus marinus (strain MIT 9303): pyrG, CTP synthase (A2CDX8; by sequence model)
- Prochlorococcus marinus (strain MIT 9312): pyrG, CTP synthase (Q317V2; by sequence model)
- Prochlorococcus marinus (strain MIT 9313): pyrG, CTP synthase (Q7V3W8; by sequence model)
- Prochlorococcus marinus (strain MIT 9515): pyrG, CTP synthase (A2BZ76; by sequence model)
- Prochlorococcus marinus (strain NATL1A): pyrG, CTP synthase (A2C5F9; by sequence model)
- Prochlorococcus marinus (strain NATL2A): pyrG, CTP synthase (Q46I97; by sequence model)
- Prochlorococcus marinus (strain SARG / CCMP1375 / SS120): pyrG, CTP synthase (Q7V9I0; by sequence model)
